Organism: Homo sapiens

## Subunits
DNA repair protein RAD51 homolog 1 (RAD51, UniProt Q06609). Participates in a common DNA damage response pathway associated with the activation of homologous recombination and double-strand break repair. Binds to single and double-stranded DNA and exhibits DNA-dependent ATPase activity. Underwinds duplex DNA and forms helical nucleoprotein filaments. Part of a PALB2-scaffolded HR complex containing BRCA2 and RAD51C and which is thought to play a role in DNA repair by HR. Plays a role in regulating mitochondrial DNA copy number under conditions of oxidative stress in the presence of RAD51C and XRCC3.
DNA repair protein XRCC2 (XRCC2, UniProt O43543). Involved in the homologous recombination repair (HRR) pathway of double-stranded DNA, thought to repair chromosomal fragmentation, translocations and deletions. Part of the Rad21 paralog protein complex BCDX2 which acts in the BRCA1-BRCA2-dependent HR pathway. Upon DNA damage, BCDX2 acts downstream of BRCA2 recruitment and upstream of RAD51 recruitment. BCDX2 binds predominantly to the intersection of the four duplex arms of the Holliday junction and to junction of replication forks. The BCDX2 complex was originally reported to bind single-stranded DNA, single-stranded gaps in duplex DNA and specifically to nicks in duplex DNA.

Enzyme or complex: hRAD51C-hXRCC3 complex